4-amino-4-deoxy-alpha-L-arabinose undecaprenyl phosphate biosynthesis in Escherichia coli O8 (strain IAI1)

Class: Glycolipid biosynthesis

Sub-pathway: 4-amino-4-deoxy-alpha-L-arabinose undecaprenyl phosphate from UDP-4-deoxy-4-formamido-beta-L-arabinose and undecaprenyl phosphate
Step 1 of 2: Undecaprenyl-phosphate 4-deoxy-4-formamido-L-arabinose transferase, gene arnC (ECIAI1_2330), UniProt B7M5T6, EC 2.4.2.53
  UDP-4-deoxy-4-formamido-beta-L-arabinose + di-trans,octa-cis-undecaprenyl phosphate = 4-deoxy-4-formamido-alpha-L-arabinopyranosyl di-trans,octa-cis-undecaprenyl phosphate + UDP [RHEA:27722]
  Location: Cell inner membrane; Multi-pass membrane protein
  Evidence for the pathway: by sequence model
Step 2 of 2: Probable 4-deoxy-4-formamido-L-arabinose-phosphoundecaprenol deformylase ArnD, gene arnD (ECIAI1_2332), UniProt B7M5T8, EC 3.5.1.n3
  4-deoxy-4-formamido-alpha-L-arabinopyranosyl di-trans,octa-cis-undecaprenyl phosphate + H2O = 4-amino-4-deoxy-alpha-L-arabinopyranosyl di-trans,octa-cis-undecaprenyl phosphate + formate [RHEA:27734]
  Function: Catalyzes the deformylation of 4-deoxy-4-formamido-L-arabinose-phosphoundecaprenol to 4-amino-4-deoxy-L-arabinose-phosphoundecaprenol. The modified arabinose is attached to lipid A and is required for resistance to polymyxin and cationic antimicrobial peptides.
  Evidence for the pathway: by sequence model
